Pathway: chorismate biosynthesis
Organism: Xanthomonas euvesicatoria pv. vesicatoria (strain 85-10) (Xanthomonas campestris pv. vesicatoria)

Class: Metabolic intermediate biosynthesis

Sub-pathway: chorismate from D-erythrose 4-phosphate and phosphoenolpyruvate
Step 2 of 7: 3-dehydroquinate synthase, gene aroB (XCV3161), UniProt Q3BQS1, EC 4.2.3.4
  7-phospho-2-dehydro-3-deoxy-D-arabino-heptonate = 3-dehydroquinate + phosphate [RHEA:21968]
  Cofactors: Co(2+), Zn(2+), NAD(+)
  Location: Cytoplasm
  Evidence for the pathway: by sequence model
Step 3 of 7: 3-dehydroquinate dehydratase, gene aroQ (XCV0566), UniProt Q3BY66, EC 4.2.1.10
  3-dehydroquinate = 3-dehydroshikimate + H2O [RHEA:21096]
  Function: Catalyzes a trans-dehydration via an enolate intermediate.
  Evidence for the pathway: by sequence model
Step 4 of 7: Shikimate dehydrogenase (NADP(+)), gene aroE (XCV4126), UniProt Q3BN06, EC 1.1.1.25
  shikimate + NADP(+) = 3-dehydroshikimate + NADPH + H(+) [RHEA:17737]
  Evidence for the pathway: by sequence model
Step 5 of 7: Shikimate kinase, gene aroK (XCV3160), UniProt Q3BQS2, EC 2.7.1.71
  shikimate + ATP = 3-phosphoshikimate + ADP + H(+) [RHEA:13121]
  Cofactors: Mg(2+)
  Location: Cytoplasm
  Evidence for the pathway: by sequence model
Step 6 of 7: 3-phosphoshikimate 1-carboxyvinyltransferase, gene aroA (XCV1691), UniProt Q3BUZ1, EC 2.5.1.19
  3-phosphoshikimate + phosphoenolpyruvate => 5-O-(1-carboxyvinyl)-3-phosphoshikimate + phosphate [RHEA:21256]
  Location: Cytoplasm
  Evidence for the pathway: by sequence model
Step 7 of 7: Chorismate synthase, gene aroC (XCV2877), UniProt Q3BRK5, EC 4.2.3.5
  5-O-(1-carboxyvinyl)-3-phosphoshikimate = chorismate + phosphate [RHEA:21020]
  Cofactors: FMNH2
  Evidence for the pathway: by sequence model
